GDP-D-glucosamine (cpd23757) in ModelSEED biochemistry

formula C16H25N6O15P2, charge -1, mass 604.0; SMILES Nc1nc2c(ncn2[C@@H]2O[C@H](COP(=O)([O-])OP(=O)([O-])O[C@H]3O[C@H](CO)[C@@H](O)[C@H](O)[C@H]3[NH3+])[C@@H](O)[C@H]2O)c(=O)[nH]1; InChIKey CZHRVVGEBCIWJP-MZLYXUEVSA-M

MetaCyc CPD-13160

Formed in:
- GTP + H+ + D-Glucosamine1-phosphate <=> PPi + GDP-D-glucosamine (rxn22641)
Consumed in:
- Acetyl-CoA + GDP-D-glucosamine <=> CoA + H+ + GDP-N-acetyl-D-glucosamine (rxn22642)